Pathway figure: NFKB Pathway and Its Inhibitors: A Promising Frontier in the Management of Alzheimer’s Disease
Paper: NF-κB Pathway and Its Inhibitors: A Promising Frontier in the Management of Alzheimer’s Disease. Bhagavathi Sundaram Sivamaruthi, et al. Biomedicines. 2023 Sep;11(9):2587. PMC10526355, F1

Caption: NF-κB pathway and its role in the pathogenesis of AD. In the canonical pathway, TNFR and NMDAR activation raises Ca2+, triggering CaMKII-mediated Ca2+-NF-κB linkage. Simultaneously, TLR activation acts on IKK subunits. Ca2+ leads to IκB kinase activation, IκB breakdown, and p65/p50 dimer formation. NF-κB enters the nucleus, binding neuronal gene targets (e.g., APP) for synaptic function, memory, and amyloid processing. Aβ, resulting from APP cleavage, activates ROS-dependent NF-κB, intensifying amyloid dysregulation. Pro-inflammatory agents (e.g., TNF-α, IL-1β) activate TLR through canonical (IKKβ-NEMO) and non-canonical (IKKγ, IKK-α) pathways. Both drive NF-κB-mediated neuroinflammation and neurodegeneration in AD. TNFR: Tumor necrosis factor receptor; NMDAR: N-Methyl-D-Aspartate Receptor; TLR: Toll-like receptor; Aβ: Amyloid beta; APP: Amyloid precursor protein; CAMKII: Calcium–calmodulin (CaM)-dependent protein kinase I; IKKγ: Inhibitor of nuclear factor-ĸB Kinase gamma (also known as NEMO: Nuclear factor-κB (NF-κB) essential modulator); IKKα: Inhibitor of nuclear factor-ĸB Kinase alpha; IKKβ: Inhibitor of nuclear factor-ĸB kinase beta; IĸB: Inhibitor of ĸB; ROS: Reactive oxygen species. TNF-α: Tumor necrosis factor-alpha, IL-1β: Interlukin-1 beta; RELB: Transcription factor.
